Med22 (MGI:MGI:98446)
GO-CAM causal activity model. Organism: Mus musculus.

Other statements:
- Med22 (part of mediator complex) [sequence orthology: PMID 14638676]